Organism: Escherichia coli K-12
EC: 1.1.1.40
Copies in the complex: 6

Function:
Involved in oxidoreductase activity. (S)-malate + NADP(+) = pyruvate + CO(2) + NADPH.

Reactions catalysed:
L-Malic acid + NADP => Carbon dioxide + NADPH + Pyruvic acid

Enzyme or complex: malate dehydrogenase B (NADP-dependent malic enzyme, maeB, UniProt P76558)